Ccdc92 mouse PMID:36594018
GO-CAM causal activity model. Organism: Mus musculus.

Activities in causal order:
1. activity of Ccdc92 [PMID 36594018]
   is causally upstream of or within response to insulin [PMID 36594018]
2. activity of Ccdc92 [PMID 36594018]
   is causally upstream of or within fatty acid metabolic process [PMID 36594018]
3. activity of Ccdc92 [PMID 36594018]
   is causally upstream of or within step 4 (macrophage migration) [PMID 36594018]
4. macrophage migration
   macrophage infiltration
5. activity of Ccdc92 [PMID 36594018]
   is causally upstream of or within step 6 (connective tissue replacement involved in inflammatory response wound healing) [PMID 36594018]
6. connective tissue replacement involved in inflammatory response wound healing
   occurs in: white fat [PMID 36594018]
7. activity of Ccdc92 [PMID 36594018]
   is causally upstream of or within adipose tissue development [PMID 36594018]
8. activity of Ccdc92 [PMID 36594018]
   is causally upstream of or within energy homeostasis [PMID 36594018]
9. activity of Ccdc92 [PMID 36594018]
   is causally upstream of or within inflammatory response [PMID 36594018]
10. activity of Ccdc92 [PMID 36594018]
   is causally upstream of or within liver development [PMID 36594018]
11. activity of Ccdc92 [PMID 36594018]
   is causally upstream of or within NLRP3 inflammasome complex assembly [PMID 36594018]

Gene products: Ccdc92